MNXR163480: reaction in the MetaNetX namespace

Reaction: L-erythro-7,8-dihydrobiopterin = (6R)-L-erythro-6,7-dihydrobiopterin
Mass and charge balanced.

The same reaction in each source database:
- KEGG R11767: Dihydrobiopterin <=> 7,8-Dihydrobiopterin
- MetaCyc RXN-21000: (6R)-L-erythro-6,7-dihydrobiopterin => L-erythro-7,8-dihydrobiopterin
- MetaCyc RXN-21230: 6,7-dihydrobiopterin => a 7,8-dihydrobiopterin
